hsa-miR-2114-3p
Homo sapiens, miRTarBase

Content: experimentally tested microRNA to target interactions; genes are those of the organism named

Weak evidence from HITS-CLIP, PMID 19536157 (7):
CFAP77 FOXE1 KLF13 NEGR1 PPP1R26 SYNJ2BP TBC1D10B

Weak evidence from HITS-CLIP, PMID 23313552 (8):
ATXN2, HAS2, KRT80, LGSN, PGM2L1, PRSS22, SAMD8, TAX1BP3

Weak evidence from HITS-CLIP, PMID 23706177 (3):
MUC20, ZNF852, KAT7

Weak evidence from HITS-CLIP, PMID 23824327 (12):
CCDC30 MTSS2 QSOX2 MACF1 ZC2HC1C WNK1 C2CD2L ZNF512B PKNOX2 BSND CELF1 CFAP65

Weak evidence from HITS-CLIP, PMID 27418678 (1):
EXOC3-AS1

Weak evidence from HITS-CLIP, PMID 28735896 (1):
TMCC2

Weak evidence from PAR-CLIP, PMID 20371350 (3):
FAM135B, DLX4, FEN1

Weak evidence from PAR-CLIP, PMID 22012620 (3):
- CCND2 (cyclin D2)
- FABP7 (fatty acid binding protein 7)
- LONRF2 (LON peptidase N-terminal domain and ring finger 2)

Weak evidence from PAR-CLIP, PMID 22100165 (3):
- CACNG8 (calcium voltage-gated channel auxiliary subunit gamma 8)
- IL17RA (interleukin 17 receptor A)
- OAS2 (2'-5'-oligoadenylate synthetase 2)

Weak evidence from PAR-CLIP, PMID 22291592 (1):
- TMEM119 (transmembrane protein 119)

Weak evidence from PAR-CLIP, PMID 23446348 (7):
GATAD2B, KCNK6, TCF23, EFCAB11, IKZF3, RPL27A, PRIM1

Weak evidence from PAR-CLIP, PMID 23592263 (12):
UBOX5, SRSF1, PEG10, TLCD2, NCR3LG1, CRISPLD2, PANK2, TDRKH, PLD5, OPA3, ZFP69B, TMEM209

Weak evidence from PAR-CLIP, PMID 23708386 (1):
IGSF3

Weak evidence from PAR-CLIP, PMID 26701625 (5):
SLC5A5, MYPN, PLCD3, SPRY4, SPATA2

Weak evidence from PAR-CLIP, PMID 27292025 (8):
- HECW2 (HECT, C2 and WW domain containing E3 ubiquitin protein ligase 2)
- RESF1 (retroelement silencing factor 1)
- MRPS21 (mitochondrial ribosomal protein S21)
- CD209 (CD209 molecule)
- PPP1R12B (protein phosphatase 1 regulatory subunit 12B)
- BCL10 (BCL10 immune signaling adaptor)
- GLRX3 (glutaredoxin 3)
- BKGD (beta-keto-L-gulonate decarboxylase)
